EC 2.3.1.75: long-chain-alcohol O-fatty-acyltransferase (BRENDA) (part 4 of 4)
Reaction: acyl-CoA + a long-chain alcohol = CoA + a long-chain ester

Protein in Arabidopsis thaliana: studied in [Li 2008]; At1g34490 (Q3ED15), At1g34500 (Q4PT07), At5g51420 (Q9FGN1), AT1 (Q9FJ72), AT2 (Q9FJ73), AT3 (Q9FJ74), AT4 (Q9FJ75), AT5 (Q9FJ76), AT6 (Q9FJ77), AT7 (Q9FJ78), At1g34520 (Q9LNL1) (At1g34490 (Q3ED15): wax synthase 10, possibly a pseudogene, no expression in tissues; ecotype Columbia; At1g34500 (Q4PT07): wax synthase 9, possibly a pseudogene, no expression in tissues; ecotype Columbia; At5g51420 (Q9FGN1): wax synthase 11, possibly a pseudogene, no expression in tissues; ecotype Columbia; AT1 (Q9FJ72): was synthase 1; ecotype Columbia; AT2 (Q9FJ73): was synthase 2; ecotype Columbia; AT3 (Q9FJ74): was synthase 3; ecotype Columbia; AT4 (Q9FJ75): was synthase 4; ecotype Columbia; AT5 (Q9FJ76): was synthase 5; ecotype Columbia; AT6 (Q9FJ77): was synthase 6; ecotype Columbia; AT7 (Q9FJ78): was synthase 7; ecotype Columbia; At1g34520 (Q9LNL1): was synthase 8; ecotype Columbia) [Klypina 2008]; AT1 (Q9FJ72), AT5 (Q9FJ76) [Cheng 2022]
Natural substrates and products in Arabidopsis thaliana: WSD1, a member of the bifunctional wax ester synthase/diacylglycerol acyltransferase gene family, plays a key role in wax ester synthesis in Arabidopsis [Li 2008]; acyl-CoA + a long-chain alcohol -> CoA + a long-chain alcohol wax ester [Cheng 2022]
Substrates and products in Arabidopsis thaliana: the enzyme has a high level of wax synthase activity and approximately 10fold lower level of diacylglycerol acyltransferase activity [Li 2008]
Function in Arabidopsis thaliana: physiological function (wax synthase gene homologues might play a specialized role in reproductive organs) [Klypina 2008]; physiological function (the enzyme functions in cuticle assembly) [Cheng 2022]
Localisation in Arabidopsis thaliana: endoplasmic reticulum [Li 2008]; plasma membrane [Cheng 2022]
Source tissue in Arabidopsis thaliana: flower [Li 2008, Klypina 2008]; leaf [Li 2008]; stem (top parts of stems) [Li 2008]; cauline leaf [Klypina 2008]; flower bud [Klypina 2008]; rosette leaf [Klypina 2008]; silique [Klypina 2008]; stem [Klypina 2008]
Subunits in Arabidopsis thaliana: x * 36000, SDS-PAGE [Cheng 2022]
Cloning in Arabidopsis thaliana: expression in Saccharomyces cerevisiae and Escherichia coli [Li 2008]; DNA and amino acid sequence determination and analysis of wax synthase analogous genes, expression patterns, overview [Klypina 2008]; expressed in Saccharomyces cerevisiae [Cheng 2022]
Names used in Arabidopsis thaliana: WSD1 (bifunctional wax ester synthase/diacylglycerol acyltransferase) [Li 2008]; wax synthase [Klypina 2008, Cheng 2022]; At5g55340 [Cheng 2022]; At5g55380 [Cheng 2022]

Protein in Streptomyces coelicolor: studied in [Casolari 2023]
Substrates and products in Streptomyces coelicolor: acetyl-CoA + hexanol -> hexyl acetate + CoA [Casolari 2023]; S-(2-acetamidoethyl) 2,2-dimethylpropanethioate + butanol -> butyl acetate + ? [Casolari 2023]; S-(2-acetamidoethyl) 2,2-dimethylpropanethioate + hexanol -> hexyl 2,2-dimethylpropanoate + ? [Casolari 2023]; S-(2-acetamidoethyl) 2-methylpropanethioate + butanol -> butyl butanoate + ? [Casolari 2023]; S-(2-acetamidoethyl) 2-methylpropanethioate + hexanol -> hexyl 2-methylpropanoate + ? [Casolari 2023]; S-(2-acetamidoethyl) benzenecarbothioate + butanol -> butyl 2-methylpropanoate + ? [Casolari 2023]; S-(2-acetamidoethyl) benzenecarbothioate + hexanol -> hexyl benzoate + ? [Casolari 2023]; S-(2-acetamidoethyl) butanethioate + butanol -> butyl benzoate + ? [Casolari 2023]; S-(2-acetamidoethyl) butanethioate + hexanol -> hexyl butanoate + ? [Casolari 2023]; S-(2-acetamidoethyl) decanethioate + butanol -> butyl decanoate + ? [Casolari 2023]; S-(2-acetamidoethyl) decanethioate + hexanol -> hexyl decanoate + ? [Casolari 2023]; S-(2-acetamidoethyl) ethanethioate + butanol -> butyl pentanoate + ? [Casolari 2023]; S-(2-acetamidoethyl) ethanethioate + hexanol -> hexyl acetate + ? [Casolari 2023]; S-(2-acetamidoethyl) pentanethioate + butanol -> butyl 2,2-dimethylpropanoate + ? [Casolari 2023]; S-(2-acetamidoethyl) pentanethioate + hexanol -> hexyl pentanoate + ? [Casolari 2023]
kcat/KM in Streptomyces coelicolor: 0.04 mM-1 s-1 for acetyl-CoA (pH and temperature not specified in the publication) [Casolari 2023]
Variants in Streptomyces coelicolor: L25F (the catalytic efficiency of the mutant is improved toward aromatic, short-linear, and branched acyl-donors compared to the wild type enzyme) [Casolari 2023]
Subunits in Streptomyces coelicolor: x * 47000, His6-tagged recombinant enzyme, SDS-PAGE [Casolari 2023]
Cloning in Streptomyces coelicolor: expressed in Escherichia coli BL21 cells [Casolari 2023]
Purification in Streptomyces coelicolor: Ni-NTA column chromatography [Casolari 2023]
Names used in Streptomyces coelicolor: wax synthase [Casolari 2023]; WS-SCo (recombinant enzyme) [Casolari 2023]; WS/DGAT [Casolari 2023]

Protein in Acinetobacter sp.: formerly Acinetobacter calcoaceticus ADP1 [Uthoff 2005]
Natural substrates and products in Acinetobacter sp.: 1-hexadecanethiol + palmitoyl-CoA -> palmitic acid hexadecyl thio ester + CoA (mutant strain ADP1acr1omegaKm) [Uthoff 2005]; 1-hexadecanol + palmitoyl-CoA -> palmitic acid hexadecyl ester + CoA (mutant strain ADP1acr1omegaKm) [Uthoff 2005]; 1-S-monopalmitoyloctanedithiol + palmitoyl-CoA -> 1,8-S-dipalmitoyloctanedithiol + CoA (mutant strain ADP1acr1omegaKm) [Uthoff 2005]; 2 1,8-octanedithiol + 3 palmitoyl-CoA -> 1-S-monopalmitoyloctanedithiol + 1,8-S-dipalmitoyloctanedithiol + 3 CoA (mutant strain ADP1acr1omegaKm; product: 1-S-monopalmitoyloctanedithiol is the main product) [Uthoff 2005]; the bifunctional wax ester synthase/acyl coenzyme A (acyl-CoA):diacylglycerol acyltransferase from Acinetobacter sp. strain ADP1 mediates the biosyntheses of wax esters and triacylglycerols [Uthoff 2005]
Substrates and products in Acinetobacter sp.: 1-hexadecanethiol + palmitoyl-CoA -> palmitic acid hexadecyl thio ester + CoA [Uthoff 2005]; 1-hexadecanol + palmitoyl-CoA -> palmitic acid hexadecyl ester + CoA (best substrate) [Uthoff 2005]; 1-S-monopalmitoyloctanedithiol + palmitoyl-CoA -> 1,8-S-dipalmitoyloctanedithiol + CoA [Uthoff 2005]; 2 1,8-octanedithiol + 3 palmitoyl-CoA -> 1-S-monopalmitoyloctanedithiol + 1,8-S-dipalmitoyloctanedithiol + 3 CoA (product: 1-S-monopalmitoyloctanedithiol is the main product) [Uthoff 2005]; the bifunctional enzyme catalyzes the reactions of the diacylglycerol transferase, EC 2.3.1.20, and of the wax synthase, EC 2.3.1.75, substrate specificity of the wax ester synthase activity with alkanethiols as alternative acyl acceptors [Uthoff 2005]
Metals and ions in Acinetobacter sp.: Mg2+ [Uthoff 2005]
Specific activity in Acinetobacter sp.: 0.165 µmol/min/mg (purified recombinant His-tagged enzyme) [Uthoff 2005]
Variants in Acinetobacter sp.: the knockout mutant Acinetobacter sp. strain ADP1acr1omegaKm is unable to produce fatty alcohols [Uthoff 2005]
pH optimum in Acinetobacter sp.: 7.4 (assay at) [Uthoff 2005]
Temperature optimum in Acinetobacter sp.: 35 °C (assay at) [Uthoff 2005]
Cloning in Acinetobacter sp.: expression as soluble N-terminally His-tagged enzyme in Escherichia coli strain BL21(DE3) [Uthoff 2005]
Purification in Acinetobacter sp.: recombinant soluble N-terminally His-tagged enzyme 19.2fold from Escherichia coli strain BL21(DE3) by cation exchange and nickel affinity chromatography [Uthoff 2005]
Names used in Acinetobacter sp.: cf. EC 2.3.1.20 [Uthoff 2005]; unspecific bifunctional wax ester synthase/acyl coenzyme A:diacylglycerol acyltransferase [Uthoff 2005]; WS/DGAT [Uthoff 2005]

Protein in Medicago truncatula: ecotype R108 [Yang 2021]
Natural substrates and products in Medicago truncatula: acyl-CoA + a long-chain alcohol -> CoA + a long-chain ester [Yang 2021]
Function in Medicago truncatula: malfunction (the wfl gene mutants (wrinkled flower and leaf) show sparse epicuticular wax crystals on the leaf surface and increased water permeability in leaves compared to the wild type. The mutation of the enzyme leads to a markedly increased percentage of C20:0, C22:0, and C24:0 fatty acids in leaves, a significantly reduced cuticular wax content, and dramatic changes of wax constituents in leaves) [Yang 2021]; physiological function (the enzyme plays a key role in very long chain fatty acid biosynthesis, cuticular wax formation and in the late stage of leaf and flower development) [Yang 2021]
Source tissue in Medicago truncatula: carpel (high expression) [Yang 2021]; epidermal cell [Yang 2021]; leaf [Yang 2021]; petal (highest expression) [Yang 2021]; root (lowest expression) [Yang 2021]; shoot (high expression in vegetative and reproductive shoot) [Yang 2021]; shoot apical meristem [Yang 2021]; stamen (high expression) [Yang 2021]; stem [Yang 2021]
Names used in Medicago truncatula: 3-ketoacyl-CoA synthase [Yang 2021]; KCS [Yang 2021]; Medtr3g105550 [Yang 2021]; WFL [Yang 2021]

Protein in Brassica rapa: studied in [Yang 2022]
Natural substrates and products in Brassica rapa: acyl-CoA + a long-chain alcohol -> CoA + a long-chain ester [Yang 2022]
Function in Brassica rapa: malfunction (a 5567-bp insertion of the enzyme gene in glossy Chinese cabbage variant SD369 causes a loss of protein function, thus blocking the very long chain fatty acid elongation of C26 to C28, and ultimately resulting in the glossy phenotype) [Yang 2022]; physiological function (the enzyme is involved in cuticular wax biosynthesis) [Yang 2022]
Expression in Brassica rapa: down-regulated (the enzyme is significantly downregulated in all aerial organs of glossy mutant from Chinese cabbage, named SD369) [Yang 2022]
Localisation in Brassica rapa: endoplasmic reticulum [Yang 2022]
Source tissue in Brassica rapa: carpel [Yang 2022]; leaf (highest enzyme level is found in leaves) [Yang 2022]; not detected in roots [Yang 2022]; petal [Yang 2022]; sepal [Yang 2022]; stamen [Yang 2022]; stem [Yang 2022]
Names used in Brassica rapa: Bra024749 [Yang 2022]; CER60.A09 [Yang 2022]; Wax3 [Yang 2022]

Protein in Monodelphis domestica: isozymes AWAT1 and AWAT2 [Holmes 2010]
Subunits in Monodelphis domestica: x * 38599, AWAT1, sequence calculation, x * 38536, AWAT2, sequence calculation [Holmes 2010]; predicted secondary and transmembrane structures of isozymes AWAT1 and AWAT2, overview [Holmes 2010]
Molecular weight in Monodelphis domestica: 38536 Da (x * 38599, AWAT1, sequence calculation, x * 38536, AWAT2, sequence calculation) [Holmes 2010]; 38599 Da (x * 38599, AWAT1, sequence calculation, x * 38536, AWAT2, sequence calculation) [Holmes 2010]
pI in Monodelphis domestica: 9 (AWAT1, sequence calculation) [Holmes 2010]; 9.8 (AWAT2, sequence calculation) [Holmes 2010]
Cloning in Monodelphis domestica: isozymes AWAT1 and AWAT2, DNA and amino acid sequence determination and analysis, sequence comparisons and phylogenetic analysis [Holmes 2010]
Names used in Monodelphis domestica: acyl CoA wax alcohol acyltransferase 1 [Holmes 2010]; acyl CoA wax alcohol acyltransferase 2 [Holmes 2010]; AWAT1 [Holmes 2010]; AWAT2 [Holmes 2010]; the enzyme belongs to the AGAT superfamily [Holmes 2010]

Protein in Chromochloris zofingiensis: studied in [Xu 2021]
Substrates and products in Chromochloris zofingiensis: the enzyme displays a large preference towards palmitate over stearate by 4.5 and 4.3fold, respectively, when palmitoyl-CoA and oleoyl-CoA are used as acyl donors. Moreover, the enzyme shows a higher substrate specificity for oleoyl-CoA than palmitoyl-CoA, with enzyme displaying 2.2 and 2.3fold higher activity with oleoyl-CoA than palmitoyl-CoA when using palmitate and stearate as acyl acceptors, respectively [Xu 2021]; oleoyl-CoA + cetyl alcohol -> cetyl oleate + CoA [Xu 2021]; oleoyl-CoA + n-1,2-diolein -> CoA + oleoyl-sn-1,2-diolein (weak activity, cf. EC 2.3.1.20) [Xu 2021]; oleoyl-CoA + palmitate -> palmitoyl oleate + CoA [Xu 2021]; oleoyl-CoA + palmitate -> stearoyl oleate + CoA [Xu 2021]; palmitoyl-CoA + palmitate -> palmitoyl palmitate + CoA [Xu 2021]; stearoyl-CoA + palmitate -> stearoyl palmitate + CoA [Xu 2021]
Function in Chromochloris zofingiensis: physiological function (the enzyme displays both wax synthase and diacylglycerol acyltransferase activities and affects storage lipid accumulation when expressed in yeast and Chlamydomonas reinhardtii) [Xu 2021]
Expression in Chromochloris zofingiensis: up-regulated (the enzyme is largely up-regulated during high light) [Xu 2021]
Cloning in Chromochloris zofingiensis: expressed in in Saccharomyces cerevisiae strain H1246 and Chlamydomonas reinhardtii strain CC-5325 [Xu 2021]
Names used in Chromochloris zofingiensis: MBOAT (bifunctional enzyme with wax synthase and diacylglycerol acyltransferase activities) [Xu 2021]; WS1 [Xu 2021]

Protein in Alcanivorax borkumensis: a marine hydrocarbonoclastic bacterium, strain SK2 and several mutant strains, overview, genes atfA1, ABO_2742 and atfA2, ABO_1804, encoding isozymes AtfA1 and AtfA2 [Kalscheuer 2007]
Natural substrates and products in Alcanivorax borkumensis: the enzyme plays the key role in the biosynthesis of triacylglycerols and wax esters, overview [Kalscheuer 2007]
Substrates and products in Alcanivorax borkumensis: acyl acceptor specificities of isozymes AtfA1 and AtfA2 from A. borkumensis SK2 for glycerol and acylglycerols, overview [Kalscheuer 2007]
Specific activity in Alcanivorax borkumensis: fatty acid content and fatty acid composition of Alcanivorax borkumensis strains and fatty acid composition of purified lipids isolated from strain SK2, overview [Kalscheuer 2007]
pH optimum in Alcanivorax borkumensis: 7.4 (assay at) [Kalscheuer 2007]
Temperature optimum in Alcanivorax borkumensis: 35 °C (assay at) [Kalscheuer 2007]
Cloning in Alcanivorax borkumensis: genes atfA1 and atfA2, expression in Escherichia coli strain BL21(DE3) [Kalscheuer 2007]
Names used in Alcanivorax borkumensis: AtfA1 [Kalscheuer 2007]; wax ester synthase/acyl-coenzyme A:diacylglycerol acyltransferase [Kalscheuer 2007]; WS/DGAT [Kalscheuer 2007]

Protein in Psychrobacter cryohalolentis: studied in [Barney 2012]
Substrates and products in Psychrobacter cryohalolentis: dodecanol + palmitoyl-CoA -> dodecanyl palmitate + CoA [Barney 2012]; hexadecanol + palmitoyl-CoA -> hexadecanyl palmitate + CoA [Barney 2012]; the order of addition, i.e.the substrate that the protein is incubated with during the first minute while the background absorbance is measured, has a significant impact on the rate of reaction. No substrate: hexanol [Barney 2012]; tetradecanol + palmitoyl-CoA -> tetradecanyl palmitate + CoA (best substrate) [Barney 2012]; undecanol + palmitoyl-CoA -> undecanyl palmitate + CoASH [Barney 2012]
Specific activity in Psychrobacter cryohalolentis: 0.08 µmol/min/mg (substrate hexadecanol, pH 7.0, 22°C) [Barney 2012]; 0.83 µmol/min/mg (substrate dodecanol, pH 7.0, 22°C) [Barney 2012]
Cloning in Psychrobacter cryohalolentis: expression in Escherichia coli [Barney 2012]
Application in Psychrobacter cryohalolentis: analysis (development of an enzymic assay by indirect measurement of fatty alcohol and fatty acyl-CoA esterification catalyzed by the WS/DGAT enzyme using the coupled reaction of 5,5'-dithiobis(2-nitrobenzoic acid) with free CoA liberated during the esterification reaction) [Barney 2012]

Protein in Rhodococcus jostii: studied in [Barney 2012]
Substrates and products in Rhodococcus jostii: decanol + palmitoyl-CoA -> decanyl palmitate + CoA (and undecanol, best substrates) [Barney 2012]; dodecanol + palmitoyl-CoA -> dodecanyl palmitate + CoA [Barney 2012]; undecanol + palmitoyl-CoA -> undecanyl palmitate + CoA (and decanol, best substrates) [Barney 2012]
Specific activity in Rhodococcus jostii: 0.12 µmol/min/mg (substrate hexadecanol, pH 7.0, 22°C) [Barney 2012]; 3.37 µmol/min/mg (substrate dodecanol, pH 7.0, 22°C) [Barney 2012]
Cloning in Rhodococcus jostii: expression in Escherichia coli [Barney 2012]
Application in Rhodococcus jostii: analysis (development of an enzymic assay by indirect measurement of fatty alcohol and fatty acyl-CoA esterification catalyzed by the WS/DGAT enzyme using the coupled reaction of 5,5'-dithiobis(2-nitrobenzoic acid) with free CoA liberated during the esterification reaction) [Barney 2012]
Names used in Rhodococcus jostii: Rha1 [Barney 2012]

Protein in Helianthus annuus: A0A8E3SFF7 (variety KBSH-44) [Shalini 2020]
Substrates and products in Helianthus annuus: palmitoyl-CoA + palmitate -> palmitoyl palmitate + CoA [Shalini 2020]; palmitoyl-CoA + stearate -> stearoyl palmitate + CoA [Shalini 2020]; stearoyl-CoA + palmitate -> palmitoyl stearate + CoA [Shalini 2020]; stearoyl-CoA + stearate -> stearoyl stearate + CoA [Shalini 2020]
Subunits in Helianthus annuus: x * 57000, recombinant enzyme, SDS-PAGE [Shalini 2020]; x * 51000, calculated from amino acid sequence [Shalini 2020]
Cloning in Helianthus annuus: expressed in Saccharomyces cerevisiae strain H1246 [Shalini 2020]
Names used in Helianthus annuus: wax synthase [Shalini 2020]

Protein in Marinobacter nauticus DSM 11845: Maqu_0168 (A1TX06) [Barney 2013, Barney 2015]
Substrates and products in Marinobacter nauticus DSM 11845: dodecan-1-ol + palmitoyl-CoA -> CoA + dodecanyl palmitate [Barney 2013]; hexadecan-1-ol + palmitoyl-CoA -> CoA + hexadecyl palmitate [Barney 2013]; nonan-1-ol + palmitoyl-CoA -> CoA + nonyl palmitate [Barney 2013]; 2-phenylethanol + palmitoyl-CoA -> 2-phenylethyl palmitate + CoA [Barney 2015]; ethanol + palmitoyl-CoA -> ethyl palmitate + CoA [Barney 2015]; hexan-1-ol + palmitoyl-CoA -> hexyl palmitate + CoA [Barney 2015]; isoamyl alcohol + palmitoyl-CoA -> isoamyl palmitate + CoA [Barney 2015]

Protein in Stipa purpurea: A0A6B9MQP2 [Yang 2020]
Natural substrates and products in Stipa purpurea: acyl-CoA + a long-chain alcohol -> CoA + a long-chain ester [Yang 2020]
Function in Stipa purpurea: physiological function (the enzyme plays a key role in wax ester synthesis that enhances drought resistance) [Yang 2020]
Variants in Stipa purpurea: T239S (the mutant shows increased C34 ester synthesizing activity compared to the wild type enzyme) [Yang 2020]
Cloning in Stipa purpurea: expressed in Saccharomyces cerevisiae mutant H1246 [Yang 2020]
Names used in Stipa purpurea: wax ester synthase/diacylglycerol acyltransferase [Yang 2020]; WS/DGAT [Yang 2020]; WSD1 [Yang 2020]

Protein in Rhodococcus opacus: studied in [Lanfranconi 2017]
Natural substrates and products in Rhodococcus opacus: acyl-CoA + a long-chain alcohol -> CoA + a long-chain ester [Lanfranconi 2017]
Source tissue in Rhodococcus opacus: culture condition:gluconate-grown cell [Lanfranconi 2017]
Names used in Rhodococcus opacus: ATF1 [Lanfranconi 2017]; waxester/diacylglycerol acyltransferase [Lanfranconi 2017]; WE synthase [Lanfranconi 2017]; WS/DGAT [Lanfranconi 2017]

Protein in Stipa capillacea: A0A6B9MRS2 [Yang 2020]
Natural substrates and products in Stipa capillacea: acyl-CoA + a long-chain alcohol -> CoA + a long-chain ester [Yang 2020]
Function in Stipa capillacea: physiological function (the enzyme plays a key role in wax ester synthesis that enhances drought resistance) [Yang 2020]
Cloning in Stipa capillacea: expressed in Saccharomyces cerevisiae mutant H1246 [Yang 2020]
Names used in Stipa capillacea: wax ester synthase/diacylglycerol acyltransferase [Yang 2020]; WS/DGAT [Yang 2020]; WSD1 [Yang 2020]

Protein in Psychrobacter cryohalolentis K5: studied in [Barney 2012]
Substrates and products in Psychrobacter cryohalolentis K5: dodecanol + palmitoyl-CoA -> dodecanyl palmitate + CoA [Barney 2012]; hexadecanol + palmitoyl-CoA -> hexadecanyl palmitate + CoA [Barney 2012]; the order of addition, i.e.the substrate that the protein is incubated with during the first minute while the background absorbance is measured, has a significant impact on the rate of reaction. No substrate: hexanol [Barney 2012]; tetradecanol + palmitoyl-CoA -> tetradecanyl palmitate + CoA (best substrate) [Barney 2012]; undecanol + palmitoyl-CoA -> undecanyl palmitate + CoASH [Barney 2012]

Protein in Haematococcus lacustris: studied in [Ma 2022]
Function in Haematococcus lacustris: physiological function (the enzyme may contribute to the accumulation of triacylglycerols in Haematococcus pluvialis at the early stage under high light stress (0.195 mM m-2 s-1). Overexpression of the enzyme in Chlamydomonas reinhardtii bkt5, an engineering strain capable of producing free astaxanthin, enhances the production of oils and astaxanthin. The overexpression of the enzyme restores the triacylglycerol and wax ester biosyntheses in neutral lipid-deficient yeast mutant Saccharomyces cerevisiae H1246 by extra feeding with appropriate fatty alcohol and fatty acid species) [Ma 2022]
Expression in Haematococcus lacustris: up-regulated (under high light stress, the enzyme is substantially upregulated at the transcript level) [Ma 2022]
Cloning in Haematococcus lacustris: expressed in the lipid-deficient Saccharomyces cerevisiae mutant H1246 cells and in Chlamydomonas reinhardtii bkt5 cells (an engineering strain capable of producing free astaxanthin) [Ma 2022]
Names used in Haematococcus lacustris: wax ester synthase [Ma 2022]

Protein in Acinetobacter sp. ADP1: formerly Acinetobacter calcoaceticus ADP1 [Uthoff 2005]
Natural substrates and products in Acinetobacter sp. ADP1: the bifunctional wax ester synthase/acyl coenzyme A (acyl-CoA):diacylglycerol acyltransferase from Acinetobacter sp. strain ADP1 mediates the biosyntheses of wax esters and triacylglycerols [Uthoff 2005]
Substrates and products in Acinetobacter sp. ADP1: 2 1,8-octanedithiol + 3 palmitoyl-CoA -> 1-S-monopalmitoyloctanedithiol + 1,8-S-dipalmitoyloctanedithiol + 3 CoA (product: 1-S-monopalmitoyloctanedithiol is the main product) [Uthoff 2005]; the bifunctional enzyme catalyzes the reactions of the diacylglycerol transferase, EC 2.3.1.20, and of the wax synthase, EC 2.3.1.75, substrate specificity of the wax ester synthase activity with alkanethiols as alternative acyl acceptors [Uthoff 2005]

Protein in Thraustochytrium roseum ATCC28210: A0A1Z2RWY4, A0A3G1ICG7 [Zhang 2017]
Substrates and products in Thraustochytrium roseum ATCC28210: the recombinant protein purified from Escherichia coli strain Rosetta (DE3) has substantial wax synthase (WS) and lower diacylglycerol acyltransferase (DGAT) activity. Acyl-CoA substrate specificity, overview. TrWSD4 accepts four linear alcohols as substrates and the highest WS activity is observed for octadecanol (C18:0-OH), which is 2fold higher than the activity using decanol as substrate (C10:0-OH) [Zhang 2017]; the recombinant protein purified from Escherichia coli strain Rosetta (DE3) has substantial wax synthase (WS) and lower diacylglycerol acyltransferase (DGAT) activity. Acyl-CoA substrate specificity, overview. TrWSD5 accepts four linear alcohols as substrates and the highest WS activity is observed for octadecanol (C18:0-OH), which is 2fold higher than the activity using decanol as substrate (C10:0-OH) [Zhang 2017]; palmitoyl-CoA + hexadecanol -> CoA + hexadecyl palmitate [Zhang 2017]

Protein in Acinetobacter baylyi ATCC 3305: atfA (Q8GGG1) [Yu 2018]
Natural substrates and products in Acinetobacter baylyi ATCC 3305: acyl-CoA + a long-chain alcohol -> CoA + a long-chain ester [Yu 2018]
Substrates and products in Acinetobacter baylyi ATCC 3305: the enzyme has high preference for C18 substrates [Yu 2018]

Protein in Rhodococcus opacus PD630: studied in [Lanfranconi 2017]
Natural substrates and products in Rhodococcus opacus PD630: acyl-CoA + a long-chain alcohol -> CoA + a long-chain ester [Lanfranconi 2017]

Protein in Haematococcus lacustris NIES144: studied in [Ma 2022]

References:
[Uthoff 2005] Uthoff, S.; Stoveken, T.; Weber, N.; Vosmann, K.; Klein, E.; Kalscheuer, R.; Steinbuchel, A. Thio wax ester biosynthesis utilizing the unspecific bifunctional wax ester synthase/acyl coenzyme A:diacylglycerol acyltransferase of Acinetobacter sp. strain ADP1 (2005), Appl. Environ. Microbiol., 71, 790-796.
[Kalscheuer 2007] Kalscheuer, R.; Stoeveken, T.; Malkus, U.; Reichelt, R.; Golyshin, P.N.; Sabirova, J.S.; Ferrer, M.; Timmis, K.N.; Steinbuechel, A. Analysis of storage lipid accumulation in Alcanivorax borkumensis: evidence for alternative triacylglycerol biosynthesis routes in bacteria (2007), J. Bacteriol., 189, 918-928.
[Li 2008] Li, F.; Wu, X.; Lam, P.; Bird, D.; Zheng, H.; Samuels, L.; Jetter, R.; Kunst, L. Identification of the wax ester synthase/acyl-coenzyme A: diacylglycerol acyltransferase WSD1 required for stem wax ester biosynthesis in Arabidopsis (2008), Plant Physiol., 148, 97-107.
[Holmes 2010] Holmes, R. Comparative genomics and proteomics of vertebrate diacylglycerol acyltransferase (DGAT), acyl CoA wax alcohol acyltransferase (AWAT) and monoacylglycerol acyltransferase (MGAT) (2010), Comp. Biochem. Physiol. D, 5, 45-54.
[Klypina 2008] Klypina, N.; Hanson, S. Arabidopsis thaliana wax synthase gene homologues show diverse expression patterns that suggest a specialized role for these genes in reproductive organs (2008), Plant Sci., 175, 312-320.
[Barney 2012] Barney, B.M.; Wahlen, B.D.; Garner, E.; Wei, J.; Seefeldt, L.C. Differences in substrate specificities of five bacterial wax ester synthases (2012), Appl. Environ. Microbiol., 78, 5734-5745.
[Barney 2013] Barney, B.; Mann, R.; Ohlert, J. Identification of a residue affecting fatty alcohol selectivity in wax ester synthase (2013), Appl. Environ. Microbiol., 79, 396-399.
[Barney 2015] Barney, B.M.; Ohlert, J.M.; Timler, J.G.; Lijewski, A.M. Altering small and medium alcohol selectivity in the wax ester synthase (2015), Appl. Microbiol. Biotechnol., 99, 9675-9684.
[Zhang 2017] Zhang, N.; Mao, Z.; Luo, L.; Wan, X.; Huang, F.; Gong, Y. Two bifunctional enzymes from the marine protist Thraustochytrium roseum biochemical characterization of wax ester synthase/acyl-CoA diacylglycerol acyltransferase activity catalyzing wax ester and triacylglycerol synthesis (2017), Biotechnol. Biofuels, 10, 185 .
[Yu 2018] Yu, D.; Hornung, E.; Iven, T.; Feussner, I. High-level accumulation of oleyl oleate in plant seed oil by abundant supply of oleic acid substrates to efficient wax ester synthesis enzymes (2018), Biotechnol. Biofuels, 11, 53 .
[Lanfranconi 2017] Lanfranconi, M.; Alvarez, H. Rewiring neutral lipids production for the de novo synthesis of wax esters in Rhodococcus opacus PD630 (2017), J. Biotechnol., 260, 67-73 .
[Ma 2022] Ma, H.; Zheng, J.; Li, Y.; Zhao, L.; Zou, S.; Hu, Q.; Han, D. A novel bifunctional wax ester synthase involved in early triacylglycerol accumulation in unicellular green microalga Haematococcus pluvialis under high light stress (2022), Front. Bioeng. Biotechnol., 9, 794714.
[Yang 2022] Yang, S.; Tang, H.; Wei, X.; Zhao, Y.; Wang, Z.; Su, H.; Niu, L.; Yuan, Y.; Zhang, X. BrWAX3, encoding a beta-ketoacyl-CoA synthase, plays an essential role in cuticular wax biosynthesis in Chinese cabbage (2022), Int. J. Mol. Sci., 23, 10938.
[Yang 2020] Yang, Y.; Zhou, Z.; Li, Y.; Lv, Y.; Yang, D.; Yang, S.; Wu, J.; Li, X.; Gu, Z.; Sun, X.; Yang, Y. Uncovering the role of a positive selection site of wax ester synthase/diacylglycerol acyltransferase in two closely related Stipa species in wax ester synthesis under drought stress (2020), J. Exp. Bot., 71, 4159-4170.
[Xu 2021] Xu, Y.; Pan, X.; Lu, J.; Wang, J.; Shan, Q.; Stout, J.; Chen, G. Evolutionary and biochemical characterization of a Chromochloris zofingiensis MBOAT with wax synthase and diacylglycerol acyltransferase activity (2021), J. Exp. Bot., 72, 5584-5598.
[Shalini 2020] Shalini, T.; Martin, A. Identification, isolation, and heterologous expression of sunflower wax synthase for the synthesis of tailored wax esters (2020), J. Food Biochem., 44, e13433.
[Cheng 2022] Cheng, D.; Li, L.; Rizhsky, L.; Bhandary, P.; Nikolau, B.J. Heterologous expression and characterization of plant wax ester producing enzymes (2022), Metabolites, 12, 577.
[Yang 2021] Yang, T.; Li, Y.; Liu, Y.; He, L.; Liu, A.; Wen, J.; Mysore, K.S.; Tadege, M.; Chen, J. The 3-ketoacyl-CoA synthase WFL is involved in lateral organ development and cuticular wax synthesis in Medicago truncatula (2021), Plant Mol. Biol., 105, 193-204.
[Casolari 2023] Casolari, F.; Alrashdi, S.; Carr, R.; Deng, H. Exploring a Streptomyces wax synthase using acyl-SNACs as donor substrates (2023), RSC Chem. Biol., 4, 742-747.